Receptor: KCNA6
Organism: Homo sapiens
Protein name: Potassium voltage-gated channel subfamily A member 6

Ligands in cell-cell communication lists:
Acetylcholine: listed by MetaLinksDB; metabolite activation